# AT3G51670, patellin-6 (Arabidopsis thaliana)

Lipid-related gene in the LIPID MAPS Proteome Database (LMP010744). Gene ID 824330. UniProt Q9SCU1.

Alternate names: patellin-6
Function: Carrier protein that may be involved in membrane- trafficking events associated with cell-plate formation during cytokinesis. Binds to some hydrophobic molecules such as phosphoinositides and promotes their transfer between the different cellular sites (By similarity). {ECO:0000250}.
Similarity: Belongs to the patellin family. {ECO:0000305}.
Similarity: Contains 1 CRAL-TRIO domain. {ECO:0000255 PROSITE- ProRule:PRU00056}.
Similarity: Contains 1 GOLD domain. {ECO:0000255 PROSITE- ProRule:PRU00096}.
Subcellular Location: Membrane {ECO:0000250}; Peripheral membrane protein {ECO:0000250}. Cytoplasm {ECO:0000250}. Note=Mainly membrane-associated. Also cytoplasmic (By similarity). {ECO:0000250}.
GO function: lipid binding (IEA)
GO process: cell cycle (IEA); cell division (IEA); transport (IEA)
GO component: cytoplasm (IEA); integral component of membrane (IEA); plasma membrane (IDA)
Domains: CRAL-TRIO domain; CRAL/TRIO, N-terminal domain; GOLD